L-idonate degradation in Vitis vinifera (Grape)

Class: Carbohydrate acid metabolism

Member: L-idonate 5-dehydrogenase, gene VIT_16s0100g00290, UniProt Q1PSI9, EC 1.1.1.366
  L-idonate + NAD(+) = 5-dehydro-D-gluconate + NADH + H(+) [RHEA:21172] PMID:16567629
  Cofactors: Zn(2+)
  Function: Involved in the catabolism of ascorbate to tartrate. The enzyme has no activity with NADP(+).
